The SARS-CoV Fusion Peptide in the Spike Glycoprotein Precursor (SARS-FP) Family (TC 1.G.18)
============================================================

Transporter Classification Database family. Class 1: Channels/Pores; subclass 1.G: Viral Fusion Pores. Superfamily: Viral Envelope Fusion Protein (Env-FP) Superfamily.

The severe acute respiratory syndrom (SARS) coronavirus (CoV) fusion peptide is within the spike glycoprotein precursor. The fusion peptide is a C-terminal 19 aas peptide, in the spike glycoprotein precursor of 1255 aas (Apellániz et al. 2014). Members of this family have a central CDD/Pfam Spike_rec_bind domain and a large C-terminal Corona_S2 domain. 120 references have been published on this and related proteins as of 3/2020. Generally, a stretch of 20-25 amino acids located at the N-terminus of the fusion protein, known as a fusion peptide, plays a decisive role in the fusion process. The stalk model of membrane fusion postulated a common route of bilayer transformation for stalk, transmembrane contact, and pore formation, and the fusion peptide is believed to facilitate bilayer transformation to promote membrane fusion (Meher and Chakraborty 2021). Single-domain antibodies (nanobodies) bind tightly to Spike and neutralize SARS-Co/V-2 (Schoof et al. 2020; Xiang et al. 2020. A cell-based system combined with flow cytometry has been used to evaluate antibody responses against SARS-CoV-2 transmembrane proteins in patients with COVID-19 (Martin et al. 2022). The TMS in the spike protein is crucial for it's fusogenic activity (Aliper and Efremov 2023).

The coronavirus spike protein (S) forms the distinctive virion surface structures that are characteristic of this viral family, appearing in negatively stained electron microscopy as stems capped with spherical bulbs. These structures are essential for the initiation of infection through attachment of the virus to cellular receptors followed by fusion to host cell membranes (Ye et al. 2004). The S protein can also mediate the formation of syncytia in infected cells. It is a large type I (1 TMS) protein, and all except a short carboxy-terminal segment of S constitutes the ectodomain. For the prototype coronavirus mouse hepatitis virus (MHV), S protein assembly into virions is specified by the carboxy-terminal segment, which comprises the transmembrane domain and the endodomain. Ye et al. 2004 genetically dissected these domains in the MHV S protein to localize the determinants of S incorporation into virions. Assembly competence maps to the endodomain of S, which is sufficient to target the protein for incorporation into the virion. The charge-rich carboxy-terminal region of the endodomain plays a major role. The adjacent cysteine-rich region of the endodomain is critical for fusion.

Wrapp et al. 2020 determined a 3.5-Å-resolution cryo-EM structure of the 2019-nCoV S trimer in the prefusion conformation. The predominant state of the trimer has one of the three receptor-binding domains (RBDs) rotated up in a receptor-accessible conformation. They also provided biophysical and structural evidence that the 2019-nCoV S protein binds angiotensin-converting enzyme 2 (ACE2) with higher affinity than does severe acute respiratory syndrome (SARS)-CoV S. They tested several published SARS-CoV RBD-specific monoclonal antibodies and found that they did not have appreciable binding to 2019-nCoV S (Wrapp et al. 2020). By using cryo-electron tomography, Tai et al. 2021 observed both prefusion and postfusion spikes in beta-propiolactone-inactivated SARS-CoV-2 virions and solved the in situ structure of the postfusion spike at nanometer resolution. Compared to previous reports, the six-helix bundle fusion core, the glycosylation sites, and the location of the transmembrane domain were clearly resolved. They observed oligomerization patterns of the spikes on the viral membrane, likely suggesting a mechanism of fusion pore formation (Tai et al. 2021).